Enzyme: gastricsin
EC 3.4.23.3
Class: Hydrolases > Acting on peptide bonds (peptidases) > Aspartic endopeptidases
Also called: pepsin C; pig parapepsin II; parapepsin II

Reaction
- More restricted specificity than pepsin A, but shows preferential cleavage at Tyr! bonds. High activity on hemoglobin

Comment
- Formed from progastricsin, apparently in the gastric juice of most vertebrates. In addition to the fundus, progastricsin is also secreted in antrum and proximal duodenum. Seminal plasma contains a zymogen that is immunologically identical with progastricsin [6]. In peptidase family A1 (pepsin A family).

Orthologs
- gastricsin (PGC, K01377): human PGC

History
- EC 3.4.23.3 created 1965 as EC 3.4.4.22, transferred 1972 to EC 3.4.23.3, modified 1986

References
- Ryle AP. The porcine pepsins and pepsinogens. Methods Enzymol 19:316-336 (1970)
- Tang J. Gastricsin and pepsin. Methods Enzymol 19:406-421 (1970)
- Foltmann B. Gastric proteinases--structure, function, evolution and mechanism of action. Essays Biochem 17:52-84 (1981) PMID:6795036
- Foltmann B and Jensen AL. Human progastricsin. Analysis of intermediates during activation into gastricsin and determination of the amino acid sequence of the propart. Eur J Biochem 128:63-70 (1982) PMID:6816595
- Martin P et al. Purification and characterization of bovine gastricsin. Eur J Biochem 122:31-9 (1982) PMID:6800788
- Reid WA et al. Identification of the acid proteinase in human seminal fluid as a gastricsin originating in the prostate. Cell Tissue Res 236:597-600 (1984) PMID:6432332
- Hayano T et al. Primary structure of human pepsinogen C gene. J Biol Chem 263:1382-5 (1988) PMID:3335549
